Relations of Homo sapiens HIRIP3 in Recon X, through Pathway Commons
These relations were computed from reaction records, so a cited paper may support only one of the underlying steps.

HIRIP3 catalyses a step that follows the step catalysed by ANAPC11 [PMID 10479480]; CINP [PMID 10479480].
HIRIP3 catalyses a step that precedes the step catalysed by ANAPC11 [PMID 10479480]; CHAT [PMID 10479480, 10861222].
HIRIP3 controls consumption of 3-hydroxyoctadecanoyl-CoA [PMID 10479480]; malonyl-CoA(5-) [PMID 10479480]; trans-2-octadecenoyl-CoA [PMID 10479480].
HIRIP3 controls production of 3-hydroxyoctadecanoyl-CoA [PMID 10479480]; 3-oxotetracosanoyl-CoA [PMID 10479480]; coenzyme A(4-) [PMID 10479480]; trans-2-octadecenoyl-CoA [PMID 10479480].